# Arginine decarboxylase (gene ADC, UniProt Q96A70, HMDBP02239, locus 1p35.1); also called ADC, ARGDC, ODC-p, ODC-paralogue, Ornithine decarboxylase-like protein

Organism: Homo sapiens
Type: enzyme
General function: Involved in catalytic activity
Specific function: Decarboxylates L-arginine to agmatine. Truncated splice isoforms probably lack activity.
Domains: Orn_Arg_deC_N (PF02784), Orn_DAP_Arg_deC (PF00278)

## Reactions
reaction R00566 (experimental data)

## Associated metabolites
L-Glutamic acid; gamma-Aminobutyric acid; Pyridoxal 5'-phosphate; L-Arginine; Agmatine; Guanidine; Famotidine; Carbon dioxide

## Pathways
Arginine and proline metabolism (map00330)

## Gene Ontology
Biological process: polyamine biosynthetic process; ornithine metabolic process; agmatine biosynthetic process; spermatogenesis; polyamine metabolic process; small molecule metabolic process
Cellular component: mitochondrion; cytosol
Function: catalytic activity
Molecular function: ornithine decarboxylase activator activity; arginine decarboxylase activity
Process: cellular metabolic process; metabolic process; cellular amino acid derivative metabolic process; polyamine metabolic process; polyamine biosynthetic process; cellular biogenic amine metabolic process; cellular amino acid and derivative metabolic process

## References
PMID 14702039, PMID 15489334, PMID 16710414, PMID 11853319, PMID 11587527, PMID 14738999